OR1F1: pathway-derived functional interactions
Reactome functional interaction network. Organism: Homo sapiens.

OR1F1 is acted on by [activation] REEP1.
OR1F1 is functionally linked, without direction, to [same complex, shared input] RTP1, RTP2.